EC 1.1.98.2: glucose-6-phosphate dehydrogenase (coenzyme-F420)

Reaction catalysed:
- oxidized coenzyme F420-(gamma-L-Glu)(n) + D-glucose 6-phosphate + H(+) = 6-phospho-D-glucono-1,5-lactone + reduced coenzyme F420-(gamma-L-Glu)(n)
Other names: coenzyme F420-dependent glucose-6-phosphate dehydrogenase; F420-dependent glucose-6-phosphate dehydrogenase
Comments:
- The enzyme is very specific for D-glucose 6-phosphate.
- No activity with NAD(+), NADP(+), flavin adenine dinucleotide and flavin mononucleotide.
- Formerly EC 1.1.99.34.
Class: Oxidoreductases (EC 1.-.-.-) > Acting on the CH-OH group of donors (EC 1.1.-.-) > With other, known, acceptors (EC 1.1.98.-)
Rhea reactions: oxidized coenzyme F420-(gamma-L-Glu)(n) + D-glucose 6-phosphate + H(+) = 6-phospho-D-glucono-1,5-lactone + reduced coenzyme F420-(gamma-L-Glu)(n) (RHEA:27294)

Swiss-Prot proteins (23 in 22 organisms):
- Amycolatopsis mediterranei (strain U-32): fgd (D8I5S8)
- Beutenbergia cavernae (strain ATCC BAA-8 / DSM 12333 / CCUG 43141 / JCM 11478 / NBRC 16432 / NCIMB 13614 / HKI 0122): fgd (C5C430)
- Gordonia bronchialis (strain ATCC 25592 / DSM 43247 / BCRC 13721 / JCM 3198 / KCTC 3076 / NBRC 16047 / NCTC 10667) (Rhodococcus bronchialis): fgd (D0L658)
- Intrasporangium calvum (strain ATCC 23552 / DSM 43043 / JCM 3097 / NBRC 12989 / NCIMB 10167 / NRRL B-3866 / 7 KIP): fgd (E6SFR5)
- Kineococcus radiotolerans (strain ATCC BAA-149 / DSM 14245 / SRS30216): fgd (A6WD69)
- Kribbella flavida (strain DSM 17836 / JCM 10339 / NBRC 14399): fgd (D2PT98)
- Microbacterium testaceum (strain StLB037): fgd (E8NCH3)
- Mycobacterium avium (strain 104): fgd (A0QLV0)
- Mycobacterium leprae (strain Br4923): fgd (B8ZU74)
- Mycobacterium tuberculosis (strain ATCC 25618 / H37Rv): fgd1 (P9WNE1)
- Mycobacterium tuberculosis (strain CDC 1551 / Oshkosh): fgd1 (P9WNE0)
- Mycobacteroides abscessus (strain ATCC 19977 / DSM 44196 / CCUG 20993 / CIP 104536 / JCM 13569 / NCTC 13031 / TMC 1543 / L948) (Mycobacterium abscessus): fgd (B1MIT2)
- Mycolicibacterium fortuitum (Mycobacterium fortuitum): fgd (Q9XC11)
- Mycolicibacterium gilvum (strain PYR-GCK) (Mycobacterium gilvum (strain PYR-GCK)): fgd (A4T163)
- Mycolicibacterium smegmatis (strain ATCC 700084 / mc(2)155) (Mycobacterium smegmatis): fgd (A0QQJ4)
- Nakamurella multipartita (strain ATCC 700099 / DSM 44233 / CIP 104796 / JCM 9543 / NBRC 105858 / Y-104) (Microsphaera multipartita): fgd (C8XBB4)
- Nocardia farcinica (strain IFM 10152): fgd (Q5YNN4)
- Rhodococcus equi (strain 103S) (Prescottella equi): fgd (E4W8Y2)
- Rhodococcus erythropolis (strain PR4 / NBRC 100887): fgd (C0ZUD4)
- Rhodococcus jostii (strain RHA1): fgd1 (Q0RVH7), fgd2 (Q0RV73)
- Segniliparus rotundus (strain ATCC BAA-972 / CDC 1076 / CIP 108378 / DSM 44985 / JCM 13578): fgd (D6ZA79)
- Tsukamurella paurometabola (strain ATCC 8368 / DSM 20162 / CCUG 35730 / CIP 100753 / JCM 10117 / KCTC 9821 / NBRC 16120 / NCIMB 702349 / NCTC 13040) (Corynebacterium paurometabolum): fgd (D5UYN8)
